Possible Homo sapiens genes, matched automatically to the figure's text: PINK1, OPTN, MFN2, PARL

Caption: PINK1-dependent mitophagy. A Under healthy conditions, PINK1 is inactivated by PARL cleavage at the IMM, followed by degradation via the N-end rule pathway. B Mitochondrial depolarization leads to the accumulation of PINK1 in the OMM, which subsequently recruits Parkin, ubiquitinates Mfn2, and recruits the autophagy receptors Optn and NDP52 to mitochondria. Finally, LC3-positive phagocytes undergo mitophagy, which degrades mitochondria through lysosomes. OMM: outer mitochondrial membrane; IMM: inner mitochondrial membrane
Paper: Electroacupuncture alleviates damage to myopic RGCs probably through lncRNA-XR_002789763.1-mediated mitophagy. Xuejun Wang, et al. Chin Med. 2025;20(NA). PMC11787754, F1
Pathway figure: PINK1-dependent mitophagy
